Pathway figure: Modeling Catecholaminergic Polymorphic Ventricular Tachycardia using Induced Pluripotent Stem Cell-derived Cardiomyocytes.
Paper: Modeling Catecholaminergic Polymorphic Ventricular Tachycardia using Induced Pluripotent Stem Cell-derived Cardiomyocytes. Atara Novak, et al. Rambam Maimonides Med J. 2012 Jul;3(3):e0015. PMC3678817, F1

Caption: Ca2+-induced Ca2+ release (CICR), store overload-induced Ca2+ release (SOICR), and triggered arrhythmia.The left part of the diagram (in blue) depicts the mechanism of CICR, in which an action potential activates the voltage-dependent L-type Ca2+ channel, leading to a small Ca2+ influx. This Ca2+ entry opens the RyR2 channel in the sarcoplasmic reticulum (SR), resulting in SR Ca2+ release and muscle contraction. The right part of the diagram (in red) denotes the mechanism of SOICR, in which spontaneous SR Ca2+ release or Ca2+ spillover occurs under conditions of SR Ca2+ overload caused, for example, by stress via the β-adrenergic receptor (b-AR)/protein kinase A (PKA)/phospholamban (PLB) signaling pathway. SOICR can activate the Na+/Ca2+ exchanger (Na/CaX), which, in turn, can lead to delayed afterdepolarizations (DADs) and triggered activities. Reprinted from Priori and Chen with permission.
